A drug

[Properties]
* Formula: C23H23NO2. CH4SO3
* Exact mass: 441.1610
* Mol weight: 441.54

[Efficacy]
* Antineoplastic

[Targets]
* TOP2

[Class]
* Antineoplastic
* DG01529  Topoisomerase inhibitor
* DG01527  Topoisomerase II inhibitor

Name of this drug: Crisnatol mesylate (USAN)
KEGG drug D03602

[Classification]
* Drug groups > Antineoplastic > DG01529  Topoisomerase inhibitor > DG01527  Topoisomerase II inhibitor
* Target-based classification of drugs > Enzymes > Isomerases (EC5) > DNA topoisomerase > TOP2

[Cross-references]
* CAS: 96389-69-4
* PubChem: 17397712
* LigandBox: D03602
